D-galactonate degradation in Escherichia coli (strain K12 / DH10B)

Class: Carbohydrate acid metabolism

Sub-pathway: D-glyceraldehyde 3-phosphate and pyruvate from D-galactonate
Step 1 of 3: D-galactonate dehydratase, gene dgoD (ECDH10B_3878), UniProt B1X9C1, EC 4.2.1.6
  D-galactonate = 2-dehydro-3-deoxy-D-galactonate + H2O [RHEA:18649]
  Cofactors: Mg(2+)
  Function: Catalyzes the dehydration of D-galactonate to 2-keto-3-deoxy-D-galactonate.
  Evidence for the pathway: by sequence model
